MNXR121501: reaction in the MetaNetX namespace

Reaction: CO2 (MNXM13) + 2-Oxo-6-methylthiohexanoic acid (MNXM3819) = 3-carboxy-6-(methylsulfanyl)-2-oxohexanoate (MNXM164245) + 2 H(+) (MNXM1)
Mass and charge balanced.
Compounds:
- CO2 (MNXM13; chebi:16526), CO2, charge 0, SMILES O=C=O
- 2-Oxo-6-methylthiohexanoic acid (MNXM3819; chebi:80965), C7H12O3S, charge 0, SMILES CSCCCCC(=O)C(=O)O
- 3-carboxy-6-(methylsulfanyl)-2-oxohexanoate (MNXM164245; metacycM:CPD-19491), C8H10O5S, charge -2, SMILES CSCCCC(C(=O)[O-])C(=O)C(=O)[O-]
- H(+) (MNXM1; mnx:PROTON), H, charge 1, SMILES [H+]

The same reaction in each source database:
- MetaCyc RXN-18209: 3-carboxy-6-(methylsulfanyl)-2-oxohexanoate + H+ => 6-(methylsulfanyl)-2-oxohexanoate + CO2
- ModelSEED rxn44978: H+ + 3-carboxy-6-(methylsulfanyl)-2-oxohexanoate = CO2 + 2-Oxo-6-methylthiohexanoic acid
